Regulon: RutR regulon
Species: Roseovarius sp. 217
Database: RegPrecise 3
Biological process: Pyrimidine utilization
Effector: Uracil
Regulator family: TetR
Regulator locus tag: ROS217_12316
Regulog: RutR - Rhodobacterales
Regulator type: Transcription factor
Regulation mode: repressor
Size: 14 genes in 4 operons
Method: comparative genomics reconstruction; positions are relative to the first gene's start codon

Regulated operons:
- rutR. Site: TTTTTACCATTTGGTAAACT at -58 (score 5.8). Genes: rutR (ROS217_12316): Transcriptional regulator RutR of pyrimidine catabolism, TetR family.
- pytM-pytN-pytO-pytQ-codA. Site: ATTTTACCAATTGGTAAAAC at -44 (score 6.2). Genes: pytM (ROS217_10977): Predicted pyrimidine ABC transporter, substrate-binding protein; pytN (ROS217_10972): Predicted pyrimidine ABC transporter, ATP-binding protein; pytO (ROS217_10967): Predicted pyrimidine ABC transporter, permease protein 1; pytQ (ROS217_10962): Predicted pyrimidine ABC transporter, permease protein 2; codA (ROS217_10957): Cytosine deaminase (EC 3.5.4.1).
- pydX-pydA. Site: ATTTTACCAATTGATAAAAT at -69 (score 6.2). Genes: pydX (ROS217_06720): Pyridine nucleotide-disulphide oxidoreductase associated with reductive pyrimidine catabolism; pydA (ROS217_06715): Dihydropyrimidine dehydrogenase [NADP+] (EC 1.3.1.2).
- pydC-pydB-pytA-pytB-pytC-pytD. Site: AGTTTACCAAATGGTAAAAA at -33 (score 5.7). Genes: pydC (ROS217_12311): Beta-ureidopropionase (EC 3.5.1.6); pydB (ROS217_12306): phenylhydantoinase; pytA (ROS217_12301): Pyrimidine ABC transporter, ATP-binding protein; pytB (ROS217_12296): Pyrimidine ABC transporter, permease protein 1; pytC (ROS217_12291): Pyrimidine ABC transporter, permease protein 2; pytD (ROS217_12286): Pyrimidine ABC transporter, substrate-binding protein.
